putrescine degradation IV (MetaCyc pathway)

3 reactions in ModelSEED biochemistry, ordered through shared intermediates.

1. H2O + O2 + Putrescine => NH3 + H2O2 + 4-Aminobutanal
  Putrescine:oxygen oxidoreductase (deaminating), rxn00852; EC 1.4.3.10, 1.4.3.22; dG'0 -24.0 +/- 1.3 kcal/mol (Group contribution)
2. H2O + NAD + 4-Aminobutanal => NADH + 2 H+ + GABA
  4-aminobutanal:NAD+ 1-oxidoreductase, rxn01851; EC 1.2.1.-, 1.2.1.19, 1.2.1.3; dG'0 -11.2 +/- 0.6 kcal/mol (eQuilibrator)
3. 4-Aminobutanal <=> H2O + H+ + 1-Pyrroline
  R07408, rxn05118; EC 2.6.1.82

Classes: Putrescine Degradation; Amine and Polyamine Degradation; Degradation/Utilization/Assimilation